platelet-activating factor receptor
KEGG ortholog K04279
Symbol: PTAFR

[Pathways]
Calcium signaling pathway (map04020)
Neuroactive ligand-receptor interaction (map04080)
Staphylococcus aureus infection (map05150)

[Functional classification]
KEGG Orthology (KO) > Brite Hierarchies > Protein families: signaling and cellular processes > G protein-coupled receptors
G protein-coupled receptors > Rhodopsin family > Others > Platelet activating factor

[Genes in model organisms]
Homo sapiens (human): PTAFR
Mus musculus (house mouse): Ptafr
Rattus norvegicus (rat): Ptafr
Danio rerio (zebrafish): ptafr

[Cross-references]
GO: 0004992
TC: 9.A.14.13.3

[References]
Ye RD et al. Characterization of a human cDNA that encodes a functional receptor for platelet activating factor. Biochem Biophys Res Commun 180:105-11 (1991) PMID:1656963
